Possible Homo sapiens genes, matched automatically to the figure's text: KRAS, HRAS, NRAS, EGF, EGFR, BRAF, MAP2K7, MAP2K1, MAP2K2, EPHB2, MAPK1, MAPK3

Caption: Signal transduction in the EGF/EGFR–RAS–RAF–MEK–MAPK pathway. (A) Regulated signal transduction in RAS/BRAF wt cells. EGFR is activated by the binding of EGF, a specific ligand to become an active homodimer. Homodimerization stimulates the autophosphorylation of tyrosine residues in the EGFR domain, which initiates the downstream signal cascade via RAS–RAF–MEK–MAPK signal transduction. Activated RAS-induced dimerization of RAFs is necessary for phosphorylating downstream effectors, MEK and ERK (left). This signal transduction pathway comprises a negative feedback loop, i.e., elevated pERK in turn causes the de-phosphorylation of EGFR and thereby attenuates this signal (right). (B) The constitutive activation of the RAF–MEK–MAPK signal in BRAFV600E cells. BRAFV600E-mutated cells constitutively activate its downstream effectors as a monomer in the absence of upstream signals. Given this independence, the activation of the MAPK pathway is refractory to the pERK-mediated negative feedback regulation. This explains why RAF–MEK–MAPK signal transduction is constitutively active in BRAFV600E cells. (C) BRAF inhibition with ATP competitive RAF inhibitors in BRAFV600E. ATP-competitive inhibitors such as vemurafenib act on monomeric BRAF and suppress downstream signal transduction. These kind of kinase inhibitors can initially control the constitutive activation; however, because of the reduction of pERK, they attenuate the negative feedback. EGFR-mediated signal transduction will be reactivated before long in CRCs, as activated RAS induces RAF dimerization, between BRAF and CRAF, which is refractory to vemurafenib. Therefore, BRAF-mutated CRCs can easily overcome the monomer inhibition treatment. (D) The concept of the vertical blockade strategy: blocking both upstream and downstream of BRAF using anti-EGFR mAb and MEK inhibitor in EGFR signal axis, respectively, were developed to overcome the resistance mechanism. Theoretically, this vertical blockade can suppress the growth signaling if and only if the EGFR–RAS–MEK–MAPK pathway remains the prime pathway throughout treatment. (E) A possible signaling pathway providing resistance to the vertical blockade triplet therapy. The EGFR signal axis is not the only pathway for the proliferation of BRAF-mutated CRCs. Reactivation of other receptor tyrosine kinases (RTKs), such as HER2 and MET, was pointed out in vitro. Moreover, the RAS–RAF–MEK–MAPK pathway is known to interact with the PI3K/AKT pathway. BRAF-mutated CRCs can therefore evade the vertical blockade with triplet therapy through these alternative means. EGFR: epidermal growth factor receptor, EGF: epidermal growth Factor, Wt: wild type, pERK: phosphorylated ERK, mAb: monoclonal antibody, CRC: colorectal cancer.
Paper: BRAF Mutation in Colorectal Cancers: From Prognostic Marker to Targetable Mutation. Izuma Nakayama, et al. Cancers (Basel). 2020 Nov;12(11):3236. PMC7694028, F1a
Pathway figure: BRAF Mutation in Colorectal Cancers: From Prognostic Marker to Targetable Mutation
